Reaction: O2 + Acceptor + Myrtenol <-> 2 H2O + Reduced acceptor + Myrtenal (SABIO-RK)
Pathways: Limonene and pinene degradation
KEGG Reaction: R06402